Signaling by NODAL

Organism: Homo sapiens
Source: Reactome R-HSA-1181150

Signaling by NODAL is essential for patterning of the axes of the embryo and formation of mesoderm and endoderm (reviewed in Schier 2009, Shen 2007). The NODAL proprotein is secreted and cleaved extracellularly to yield mature NODAL. Mature NODAL homodimerizes and can also form heterodimers with LEFTY1, LEFTY2, or CERBERUS, which negatively regulate NODAL signaling. NODAL also forms heterodimers with GDF1, which increases NODAL activity. NODAL dimers bind the NODAL receptor comprising a type I Activin receptor (ACVR1B or ACVR1C), a type II Activin receptor (ACVR2A or ACVR2B), and an EGF-CFC coreceptor (CRIPTO or CRYPTIC). After binding NODAL, the type II activin receptor phosphorylates the type I activin receptor which then phosphorylates SMAD2 and SMAD3 (R-SMADs). Phosphorylated SMAD2 and SMAD3 form hetero-oligomeric complexes with SMAD4 (CO-SMAD) and transit from the cytosol to the nucleus. Within the nucleus the SMAD complexes interact with transcription factors such as FOXH1 to activate transcription of target genes.
PMID: 20066122, 17287255

Parent pathway: Developmental Biology
Contains the pathways:
- Regulation of signaling by NODAL

Steps in order:

1. Cleavage of NODAL proprotein
Reaction: NODAL(27-347) dimer → NODAL dimer
Location: extracellular region
Enzyme or catalyst: FURIN, PACE4, serine-type endopeptidase activity (EC 3.4.21.-)
Either FURIN or PACE4 endoproteases cleave the 321 amino acid NODAL proprotein to yield the 110 amino acid NODAL mature protein. In cultured mouse cells the CRIPTO coreceptor at the plasma membrane recruits both NODAL proprotein and FURIN or PACE4 endoprotease.
Where:
  NODAL(27-347) dimer = complex of 2 NODAL(27-347)
  NODAL dimer = complex of 2 NODAL
  FURIN, PACE4 = any of Furin, PCSK6
Followed by: step 2
Leads on, in another pathway, to: LEFTY binds NODAL (in Regulation of signaling by NODAL); CERBERUS binds NODAL (in Regulation of signaling by NODAL)

2. The NODAL Receptor binds NODAL ligands
Reaction: NODAL dimer, NODAL:GDF1 [extracellular region] + NODAL Receptor [plasma membrane] → NODAL Ligand:NODAL Receptor [plasma membrane]
Inhibitors (-): CER1,2 [extracellular region] | LEFTY1,2 [extracellular region]
NODAL binds a receptor comprising a type I activin receptor (ACVR1B or ACVR1C), a type II activin receptor (ACVR2 or ACVR2B), and a EGF-CFC coreceptor (CRIPTO or CRYPTIC). Though NODAL is able to signal via the ACVR1C (ALK7) receptor (Reissman et al. 2001), experiments in mouse indicate NODAL signaling via ALK7 is dispensable during embryogenesis (Jornvall et al. 2004).
CERBERUS (CER1) and probably DAND5 (CER2, inferred from mouse homologs) forms heterodimers with NODAL, preventing NODAL from activating the NODAL receptor.
LEFTY1 and LEFTY2 bind the EGF-CFC coreceptor (CRIPTO or CRYPTIC) and prevent it from interacting with Activin type I and type II receptors, thereby interfering with the assembly of the NODAL receptor.
Where:
  NODAL dimer, NODAL:GDF1 = any of NODAL dimer, NODAL:GDF1
  NODAL:GDF1 = complex of NODAL, GDF1
  NODAL Receptor = any of ALK4:ActRII:EGF-CFC, ALK7:ActRIIB:EGF-CFC
  ALK4:ActRII:EGF-CFC = complex of 2 EGF-CFC Coreceptor, 2 ACVR1B, 2 ACVR2A,B
  EGF-CFC Coreceptor = any of N-aspartyl-glycosylphosphatidylinositolethanolamine-TDGF1(31-188) (CRIPTO), N-aspartyl-glycosylphosphatidylinositolethanolamine-CFC1, TDGF1P3 (CRIPTO3)
  N-aspartyl-glycosylphosphatidylinositolethanolamine-TDGF1(31-188) (CRIPTO): with N-aspartyl-glycosylphosphatidylinositolethanolamine at 150
  N-aspartyl-glycosylphosphatidylinositolethanolamine-CFC1: with N-aspartyl-glycosylphosphatidylinositolethanolamine at 158
  ACVR2A,B = any of ACVR2A, ACVR2B
  ALK7:ActRIIB:EGF-CFC = complex of 2 ACVR1C, 2 EGF-CFC Coreceptor, 2 ACVR2B
  NODAL Ligand:NODAL Receptor = complex of NODAL dimer, NODAL:GDF1, NODAL Receptor
  CER1,2 = any of CER1 dimer, DAND5
  CER1 dimer = complex of 2 CER1
  LEFTY1,2 = any of LEFTY1, LEFTY2(22-366)
PMID: 15531507, 15150278, 21557273, 21356369, 15485907
Follows, from another pathway: Expression of TDGF1 (CRIPTO) (in POU5F1 (OCT4), SOX2, NANOG activate genes related to proliferation)
Followed by: step 4, step 3

3. Type II Activin Receptor (ActRIIB/ACVR2B) phosphorylates Type I Activin Receptor (ActRIC/ACVR1C) in response to NODAL
Reaction: NODAL:ACVR1C:ACVR2B:EGF-CFC [plasma membrane] + 10 ATP [cytosol] → NODAL:p-ACVR1C:ACVR2B:EGF-CFC [plasma membrane] + 10 ADP [cytosol]
Enzyme or catalyst: NODAL:ACVR1C:ACVR2B:EGF-CFC [plasma membrane], protein serine/threonine kinase activity (active unit: ACVR2B) (EC 2.7.11.-)
As inferred from the response of the activin receptor to activin, the type II component of the NODAL receptor phosphorylates the type I component in response to NODAL binding. As inferred from mouse and frog (Xenopus) NODAL can signal via the ACVR1C (ALK7) type I activin receptor (Reissman et al. 2001) though this may be dispensable for development in mouse (Jornvall et al. 2004).
Where:
  NODAL:ACVR1C:ACVR2B:EGF-CFC = complex of NODAL dimer, NODAL:GDF1, ALK7:ActRIIB:EGF-CFC
  NODAL:p-ACVR1C:ACVR2B:EGF-CFC = complex of NODAL dimer, NODAL:GDF1, p-ACVR1C:ACVR2B:EGF-CFC
  p-ACVR1C:ACVR2B:EGF-CFC = complex of 2 p-T175,S177,S179,S181,T194-ACVR1C, 2 EGF-CFC Coreceptor, 2 ACVR2B
  p-T175,S177,S179,S181,T194-ACVR1C: with O-phospho-L-threonine at 194, O-phospho-L-threonine at 175, O-phospho-L-serine at 177, O-phospho-L-serine at 179, O-phospho-L-serine at 181
PMID: 21383881, 21356369, 15485907, 11485994
Followed by: step 5

4. Type II Activin Receptor (ActRII/ACVR2) phosphorylates Type I Activin Receptor (ActRIB/ACVR1B) in response to NODAL
Reaction: NODAL:ACVR1B:ACVR2A,B:EGF-CFC [plasma membrane] + 12 ATP [cytosol] → 12 ADP [cytosol] + NODAL:p-ACVR1B:ACVR2:EGF-CFC [plasma membrane]
Enzyme or catalyst: NODAL:ACVR1B:ACVR2A,B:EGF-CFC [plasma membrane], protein serine/threonine kinase activity (active unit: ACVR2A,B) (EC 2.7.11.-)
As inferred from the response of the activin receptor to activin, the type II component of the NODAL receptor phosphorylates the type I component in response to NODAL binding. Experiments with human proteins in frog oocytes show NODAL can signal via the CRIPTO:ACVR1B(ALK4):ACVR2 complex (Yeo and Whitman 2001).
Where:
  NODAL:ACVR1B:ACVR2A,B:EGF-CFC = complex of NODAL dimer, NODAL:GDF1, ALK4:ActRII:EGF-CFC
  NODAL:p-ACVR1B:ACVR2:EGF-CFC = complex of NODAL dimer, NODAL:GDF1, p-ACVR1B:ACVR2:EGF-CFC
  p-ACVR1B:ACVR2:EGF-CFC = complex of 2 Phospho ACVR1B, 2 EGF-CFC Coreceptor, 2 ACVR2A,B
  Phospho ACVR1B: with O-phospho-L-serine at 187, O-phospho-L-threonine at 188, O-phospho-L-serine at 189, O-phospho-L-serine at 191, O-phospho-L-serine at 193, O-phospho-L-threonine at 206
PMID: 11389842
Followed by: step 5

5. Phosphorylation of R-SMAD2/3 by NODAL receptor
Reaction: 2 ATP + SMAD2,3 → 2 ADP + p-S465,467-SMAD2,p-S423,425-SMAD3
Location: cytosol
Enzyme or catalyst: NODAL:p-NODAL Receptor [plasma membrane], protein serine/threonine kinase activity (active unit: p-ACVR1B,C) (EC 2.7.11.-)
NODAL receptors signal by phosphorylating SMAD2 and SMAD3 (Bondestam et al. 2001, Kumar et al. 2001, DaCosta Byfield et al. 2004). As in TGF-beta signaling, Smad anchor for receptor activation (SARA) may bind and present SMAD2 and SMAD3 for phosphorylation but this has not yet been demonstrated in NODAL signaling.
Where:
  SMAD2,3 = any of SMAD2, SMAD3
  p-S465,467-SMAD2,p-S423,425-SMAD3 = any of p-2S-SMAD2, p-2S-SMAD3
  p-2S-SMAD2: with O-phospho-L-serine at 465, O-phospho-L-serine at 467
  p-2S-SMAD3: with O-phospho-L-serine at 423, O-phospho-L-serine at 425
  NODAL:p-NODAL Receptor = complex of NODAL dimer, NODAL:GDF1, p-Nodal Receptor
  p-Nodal Receptor = any of p-ACVR1B:ACVR2:EGF-CFC, p-ACVR1C:ACVR2B:EGF-CFC
PMID: 11024047, 12063393, 14978253
Followed by: step 6

6. Phosphorylated SMAD2 and SMAD3 form a complex with SMAD4
Reaction: 3 SMAD4 + 3 p-S465,467-SMAD2,p-S423,425-SMAD3 → p-2S-SMAD2,3:SMAD4
Location: cytosol
The phosphorylated C-terminal tail of R-SMAD induces a conformational change in the MH2 domain (Qin et al. 2001, Chacko et al. 2004), which now acquires high affinity towards Co-SMAD i.e. SMAD4 (common mediator of signal transduction in TGF-beta/BMP signaling). The R-SMAD:Co-SMAD complex (Nakao et al. 1997) most likely is a trimer of two R-SMADs with one Co-SMAD (Kawabata et al. 1998). It is important to note that the Co-SMAD itself cannot be phosphorylated as it lacks the C-terminal serine motif.
ZFYVE16 (endofin) promotes SMAD heterotrimer formation. ZFYVE16 can bind TGFBR1 and facilitate SMAD2 phosphorylation, and it can also bind SMAD4, but the exact mechanism of ZFYVE16 (endofin) action in the context of TGF-beta receptor signaling is not known (Chen et al. 2007).
SARS-CoV-1 nucleocapsid protein (N) associates with SMAD3 and this binding interferes with the complex formation between SMAD3 and SMAD4. By this mechanism N modulates TGF-beta signaling to block apoptosis of SARS-CoV-infected host cells (Zhao et al. 2008).
Where:
  p-2S-SMAD2,3:SMAD4 = any of p-2S-SMAD2:p-2S-SMAD2:SMAD4, p-2S-SMAD2:p-2S-SMAD3:SMAD4, p-2S-SMAD3:p-2S-SMAD3:SMAD4
  p-2S-SMAD2:p-2S-SMAD2:SMAD4 = complex of 2 p-2S-SMAD2, SMAD4
  p-2S-SMAD2:p-2S-SMAD3:SMAD4 = complex of p-2S-SMAD2, p-2S-SMAD3, SMAD4
  p-2S-SMAD3:p-2S-SMAD3:SMAD4 = complex of 2 p-2S-SMAD3, SMAD4
PMID: 15350224, 9670020, 17272273, 11779505, 9311995, 11779503
Follows, from another pathway: Phosphorylated SMAD2/3 dissociates from TGFBR (in TGF-beta receptor signaling activates SMADs); Phosphorylation of SMAD2,3 by Activin:Activin Receptor (in Signaling by Activin)
Followed by: step 7
Leads on, in another pathway, to: WWTR1 binds SMAD2/3:SMAD4 heterotrimer (in SMAD2/SMAD3:SMAD4 heterotrimer regulates transcription)

7. The SMAD2/3:SMAD4 complex transfers to the nucleus
Reaction: p-2S-SMAD2,3:SMAD4 [cytosol] → p-2S-SMAD2,3:SMAD4 [nucleoplasm]
Inhibitors (-): p-ERK dimer [cytosol]
The phosphorylated R-SMAD:CO-SMAD complex rapidly translocates to the nucleus (Xu et al. 2000, Kurisaki et al. 2001, Xiao et al. 2003) where it binds directly to DNA and interacts with a plethora of transcription co-factors. Translocation of SMAD2 and SMAD3 to the nucleus is negatively regulated by ERK-mediated phosphorylation (Kretzschmar et al. 1999). Regulation of target gene expression can be either positive or negative. A classic example of a target gene of the pathway are the genes encoding for I-SMADs. Thus, TGF-beta/SMAD signaling induces the expression of the negative regulators of the pathway (negative feedback loop).
Where:
  p-ERK dimer = any of phospho-ERK-1 dimer, p-T185,Y187 MAPK1 dimer
  phospho-ERK-1 dimer = complex of 2 p-T202,Y204-MAPK3
  p-T202,Y204-MAPK3: with O-phospho-L-threonine at 202, O4'-phospho-L-tyrosine at 204
  p-T185,Y187 MAPK1 dimer = complex of 2 p-T185,Y187-MAPK1
  p-T185,Y187-MAPK1: with O-phospho-L-threonine at 185, O4'-phospho-L-tyrosine at 187
PMID: 10197981, 19114992, 16260601, 12592392, 10934479, 11294908, 20694664
Followed by: step 9, step 8
Leads on, in another pathway, to: TCF7L2:CTNNB1, EOMES, TBXT, MIXL1, SMAD2,3, FOXA2, GATA4, and GATA6 bind the SOX17 gene (in Formation of definitive endoderm); p-2S-SMAD2,3:SMAD4, p-2S-SMAD2,3:TRIM33, CTNNB1, EOMES, and TBPL2 bind FOXH1:SMAD3:GSC gene (in Primitive streak formation); RUNX3 binds SMAD3 and SMAD4 (in RUNX3 regulates CDKN1A transcription); TRIM33 (Ectodermin) binds SMAD heterotrimer in the nucleus (in Downregulation of SMAD2/3:SMAD4 transcriptional activity); SMAD2,3, FOXA2, TBXT, and GATA6 bind the GATA4 gene (in Formation of definitive endoderm); Ubiquitin-dependent degradation of the SMAD complex terminates TGF-beta signaling (in Downregulation of SMAD2/3:SMAD4 transcriptional activity); PPM1A protein phosphatase binds phosphorylated SMAD2/3 (in Downregulation of SMAD2/3:SMAD4 transcriptional activity); MEN1 binds SMAD2/3:SMAD4 heterotrimer (in SMAD2/SMAD3:SMAD4 heterotrimer regulates transcription); SMAD2/3:SMAD4 heterotrimer binds SP1 (in SMAD2/SMAD3:SMAD4 heterotrimer regulates transcription); Phosphorylation of SMAD2 and SMAD3 linker regions by CDK8 or CDK9 (in SMAD2/SMAD3:SMAD4 heterotrimer regulates transcription); SMAD2/3:SMAD4 heterotrimer forms a complex with RBL1, E2F4/5 and DP1/2 (in SMAD2/SMAD3:SMAD4 heterotrimer regulates transcription); EOMES, SMAD2,3, MIXL1 bind the GSC gene (in Formation of definitive endoderm); FURIN gene transcription is stimulated by SMAD2/SMAD3:SMAD4 (in SMAD2/SMAD3:SMAD4 heterotrimer regulates transcription); SMAD2,3 and GATA6-AS1 lncRNA bind the GATA6 gene (in Formation of definitive endoderm); p-2S-SMAD3:p-2S-SMAD3:SMAD4 forms a complex with SP1 and EP300 at the COL1A2 gene promoter (in SMAD2/SMAD3:SMAD4 heterotrimer regulates transcription); p-2S-SMAD2,3:SMAD4, CTNNB1, and TBPL2 bind FOXH1:SMAD3:EOMES gene (in Primitive streak formation); FOXO1,FOXO3,FOXO4 bind p-2S-SMAD2/3:SMAD4 (in FOXO-mediated transcription of cell cycle genes); PARP1 binds SMAD2/3:SMAD4 heterotrimer (in Downregulation of SMAD2/3:SMAD4 transcriptional activity); TGIF recruits HDAC1 to SMAD2/3:SMAD4 heterotrimer (in Downregulation of SMAD2/3:SMAD4 transcriptional activity); TEAD2,TEAD4:YAP1, TBXT, FOXH1, and SMAD2,3 bind the FOXA2 gene (in Formation of axial mesoderm); EOMES, TBXT (T BRACHYURY), GATA6, and SMAD2,3 bind the FOXA2 gene (in Formation of definitive endoderm); SKI/SKIL binds SMAD complex, suppressing TGF-beta signaling (in Downregulation of SMAD2/3:SMAD4 transcriptional activity); p-2S-SMAD2,3:SMAD4 binds JUNB gene promoter (in SMAD2/SMAD3:SMAD4 heterotrimer regulates transcription); EOMES, SMAD2,3, and GATA6 bind the CXCR4 gene (in Formation of definitive endoderm); YBX1 binds COL1A2 gene promoter (in SMAD2/SMAD3:SMAD4 heterotrimer regulates transcription); p-2S-SMAD2,3:TRIM33, p-2S-SMAD2,3:SMAD4, CTNNB1, EOMES, and TBPL2 bind FOXH1:MIXL1 gene (in Primitive streak formation)

8. Phospho R-SMAD(SMAD2,3):CO-SMAD(SMAD4):FOXH1 binds Activin Response Element
Reaction: p-2S-SMAD2,3:SMAD4 + FOXH1 + Activin Response Element → SMAD2,3:SMAD4:FOXH1:Activin Response Element
Location: nucleoplasm
Inhibitors (-): FOXH1:DRAP1 (active unit: DRAP1)
SMAD2 and SMAD3 do not bind DNA efficiently. They must interact with DNA-binding proteins to activate transcription. FOXH1 interacts with phospho-SMAD2 and phospho-SMAD3 complexed with CO-SMAD (SMAD4) at promoters containing the Activin Response Element (Zhou et al. 1998, Yanagisawa et al. 2000, inferred from Xenopus in Chen et al. 1996, Chen et al. 1997, Yeo et al. 1999). Follicle-stimulating hormone beta subunit (FSHB) and the Lim1 homeobox gene (LXH1) are examples of genes regulated by Activin.
As inferred from mouse, DRAP1 binds FOXH1 and inhibits activation of gene expression in response to NODAL signaling.
Where:
  SMAD2,3:SMAD4:FOXH1:Activin Response Element = complex of p-2S-SMAD2,3:SMAD4, FOXH1, Activin Response Element
  FOXH1:DRAP1 = complex of DRAP1, FOXH1
PMID: 10822381, 9702198, 8878477, 10473623, 9288972

9. Phospho R-SMAD(SMAD2/3):CO-SMAD(SMAD4):FOXO3 binds FoxO3a-binding elements
Reaction: FoxO3a-binding Element + p-2S-SMAD2,3:SMAD4 + FOXO3 → SMAD2,3:SMAD4:FOXO3:FoxO3a-binding Element
Location: nucleoplasm
FOXO3 (FOXO3A) interacts with phospho-SMAD2 and phospho-SMAD3 complexed with CO-SMAD (SMAD4) at a promoter containing the FoxO3a-binding Element (Fu and Peng 20110).
Where:
  SMAD2,3:SMAD4:FOXO3:FoxO3a-binding Element = complex of FoxO3a-binding Element, p-2S-SMAD2,3:SMAD4, FOXO3
PMID: 21532621

Genes (sub-pathways included) (23): ACVR1B, ACVR1C, ACVR2A, ACVR2B, CER1, CFC1, CRIPTO, CRIPTO3, DAND5, DRAP1, FOXH1, FOXO3, FURIN, GDF1, LEFTY1, LEFTY2, MAPK1, MAPK3, NODAL, PCSK6, SMAD2, SMAD3, SMAD4